Candidate Homo sapiens genes, from OCR of the figure and alias matching: PTEN, TSC2, TSC1, RHEB, MTOR
Candidate Mus musculus genes, from OCR of the figure and alias matching: Pten, Tsc2, Tsc1, Rheb, Mtor

Caption: (A) In rodent neurons, EphA activation leads to inhibition of ERK with resultant activation of TSC1/2. This suppresses mTOR activity and protein synthesis locally in neuritis (based on ). (B) In C. elegans, Eph homolog VAB-1 interacts with and inhibits PTEN activity. If this interaction were to occur in mammalian cells, it would increase Akt phosphorylation of TSC2, leading to increased mTOR activity and protein translation (based ). Whether such a mechanism occurs in mammalian cell is not yet known. Thick lines indicate activated interactions, and thin lines inactivated interactions.
Paper: Eph receptor and mTOR pathway crosstalk: implications for cancer. Mustafa Sahin. Cell Cycle. ;9(11):2053-2054. PMC3096731, F1
Pathway figure: Eph receptor and mTOR pathway crosstalk: implications for cancer
